Recon3D: Phosphatidylinositol phosphate metabolism
Organism: Homo sapiens
40 reactions and 37 genes.

- ATP + 1-Phosphatidyl-1D-myo-inositol 3-phosphate (Homo sapiens) -> ADP + H+ + Phosphatidylinositol-3,5-bisphosphate (Homo sapiens) in the nucleus. 1-Phosphatidylinositol-4-Phosphate 5-Kinase, no gene assigned.
- H2O + 1-Phosphatidyl-1D-myo-inositol 3-phosphate (Homo sapiens) <-> Phosphatidylinositol (homo sapiens) + Phosphate in the cytosol. Phosphatidylinositol-3-phosphate 3-phosphatase, no gene assigned. MetaNetX MNXR102704.
- Phosphatidylinositol (homo sapiens) + UDP-N-acetyl-D-glucosamine -> N-Acetyl-D-glucosaminylphosphatidylinositol + H+ + UDP in the cytosol. Phosphatidylinositol N-acetylglucosaminyltransferase, encoded by (PIGC and PIGP and PIGH and PIGA and PIGQ and DPM2) or (PIGC and PIGP and PIGH and PIGQ and PIGA and DPM2) or (PIGP and PIGQ and PIGA and PIGH and PIGC and DPM2) or (PIGP and PIGA and PIGH and PIGQ and DPM2 and PIGC) or (PIGP and PIGQ and PIGA and PIGH and PIGC and DPM2) or (PIGC and PIGP and PIGQ and PIGA and PIGH and DPM2) or (PIGP and PIGQ and PIGA and PIGH and PIGC and DPM2) or (PIGP and PIGQ and PIGA and PIGH and DPM2 and PIGC) or (PIGP and PIGQ and PIGA and PIGH and PIGC and DPM2) or (PIGP and PIGA and PIGH and PIGQ and PIGC and DPM2) or (PIGP and PIGH and PIGQ and PIGA and DPM2 and PIGC) or (PIGC and PIGP and PIGQ and PIGA and PIGH and DPM2) or (PIGP and PIGQ and PIGA and PIGH and DPM2 and PIGC) or (PIGC and PIGP and PIGA and PIGH and PIGQ and DPM2) or (PIGP and PIGA and PIGH and PIGQ and DPM2 and PIGC) or (PIGP and PIGA and PIGH and PIGQ and DPM2 and PIGC) or (PIGC and PIGP and PIGQ and PIGA and PIGH and DPM2) or (PIGC and PIGP and PIGQ and PIGH and PIGA and DPM2) or (PIGC and PIGQ and PIGP and PIGA and PIGH and DPM2) or (PIGC and PIGQ and PIGP and PIGA and PIGH and DPM2) or (PIGP and PIGH and PIGA and PIGQ and DPM2 and PIGC) or (PIGP and PIGA and PIGH and PIGQ and DPM2 and PIGC) or (PIGC and PIGP and PIGH and PIGA and PIGQ and DPM2) or (PIGP and PIGQ and PIGH and PIGA and PIGC and DPM2) or (PIGC and PIGP and PIGQ and PIGH and PIGA and DPM2) or (PIGP and PIGQ and PIGA and PIGH and DPM2 and PIGC) or (PIGC and PIGP and PIGA and PIGH and PIGQ and DPM2) or (PIGP and PIGH and PIGA and PIGQ and PIGC and DPM2) or (PIGC and PIGP and PIGA and PIGH and PIGQ and DPM2) or (PIGC and PIGP and PIGQ and PIGA and PIGH and DPM2) or (PIGC and PIGP and PIGA and PIGH and PIGQ and DPM2) or (PIGC and PIGP and PIGQ and PIGA and PIGH and DPM2) or (PIGC and PIGP and PIGA and PIGQ and PIGH and DPM2) or (PIGP and PIGA and PIGQ and PIGH and DPM2 and PIGC) or (PIGP and PIGQ and PIGA and PIGH and DPM2 and PIGC) or (PIGP and PIGQ and PIGA and PIGH and DPM2 and PIGC) or (PIGP and PIGA and PIGH and PIGQ and PIGC and DPM2) or (PIGC and PIGP and PIGQ and PIGA and PIGH and DPM2) or (PIGP and PIGQ and PIGA and PIGH and DPM2 and PIGC) or (PIGP and PIGA and PIGQ and PIGH and PIGC and DPM2) or (PIGQ and PIGP and PIGA and PIGH and PIGC and DPM2) or (PIGC and PIGQ and PIGP and PIGA and PIGH and DPM2) or (PIGP and PIGA and PIGH and PIGQ and DPM2 and PIGC) or (PIGC and PIGQ and PIGP and PIGA and PIGH and DPM2) or (PIGC and PIGP and PIGQ and PIGA and PIGH and DPM2) or (PIGP and PIGA and PIGQ and PIGH and PIGC and DPM2) or (PIGC and PIGP and PIGQ and PIGA and PIGH and DPM2) or (PIGP and PIGH and PIGQ and PIGA and PIGC and DPM2) or (PIGC and PIGP and PIGQ and PIGA and PIGH and DPM2) or (PIGP and PIGC and PIGQ and PIGA and PIGH and DPM2) or (PIGP and PIGA and PIGH and PIGQ and DPM2 and PIGC) or (PIGP and PIGQ and PIGH and PIGA and PIGC and DPM2) or (PIGP and PIGA and PIGH and PIGQ and DPM2 and PIGC) or (PIGC and PIGP and PIGA and PIGH and PIGQ and DPM2) or (PIGQ and PIGP and PIGA and PIGH and PIGC and DPM2) or (PIGP and PIGQ and PIGA and PIGH and DPM2 and PIGC) or (PIGP and PIGH and PIGA and PIGQ and DPM2 and PIGC) or (PIGQ and PIGP and PIGA and PIGH and DPM2 and PIGC) or (PIGC and PIGP and PIGA and PIGH and PIGQ and DPM2) or (PIGC and PIGP and PIGQ and PIGA and PIGH and DPM2) or (PIGC and PIGP and PIGA and PIGH and PIGQ and DPM2) or (PIGC and PIGP and PIGH and PIGA and PIGQ and DPM2) or (PIGC and PIGP and PIGA and PIGQ and PIGH and DPM2) or (PIGP and PIGQ and PIGH and PIGA and DPM2 and PIGC) or (PIGQ and PIGP and PIGH and PIGA and PIGC and DPM2) or (PIGC and PIGP and PIGA and PIGQ and PIGH and DPM2) or (PIGC and PIGP and PIGQ and PIGH and PIGA and DPM2) or (PIGC and PIGP and PIGA and PIGH and PIGQ and DPM2) or (PIGC and PIGQ and PIGP and PIGA and PIGH and DPM2) or (PIGC and PIGP and PIGQ and PIGA and PIGH and DPM2) or (PIGP and PIGQ and PIGH and PIGA and DPM2 and PIGC) or (PIGC and PIGP and PIGA and PIGQ and PIGH and DPM2). MetaNetX MNXR102820.
- N-Acetyl-D-glucosaminylphosphatidylinositol + H2O -> Acetate + D-glucosaminylphosphatidylinositol in the cytosol. N-acetylglucosaminylphosphatidylinositol deacetylase (EC 3.5.1.89), encoded by PIGL. KEGG R03482; MetaNetX MNXR95257.
- D-glucosaminylphosphatidylinositol + Palmitoyl-CoA (n-C16:0CoA) -> CoA + Glucosaminyl-acylphosphatidylinositol in the cytosol. Glucosaminylphosphatidyl inositol acetyltransferase, encoded by PIGW. MetaNetX MNXR100415.
- H2O + Phosphatidylinositol (homo sapiens) <-> H+ + Myo-Inositol + Phosphatidic acid (homo sapiens) in the cytosol. Phospholipase D, encoded by PLD2.
- H2O + Phosphatidylinositol-3,5-bisphosphate (Homo sapiens) <-> 1-Phosphatidyl-1D-myo-inositol 5-phosphate (Homo sapiens) + Phosphate in the cytosol. Phosphatidylinositol-3,5-bisphosphate 3-phosphatase, encoded by MTMR3 or MTMR3 or MTMR3 or MTMR2. MetaNetX MNXR102702.
- H2O + 1-Phosphatidyl-1D-myo-inositol 4-phosphate (Homo sapiens) <-> Phosphatidylinositol (homo sapiens) + Phosphate in the nucleus. Phosphatidylinositol-4-phosphate 4-phosphatase, nuclear, no gene assigned. MetaNetX MNXR102763.
- H2O + 1-Phosphatidyl-1D-myo-inositol 5-phosphate (Homo sapiens) <-> Phosphatidylinositol (homo sapiens) + Phosphate in the nucleus. Phosphatidylinositol-3,4,5-Trisphosphate 3-Phosphatase, no gene assigned.
- 0.1 Dolichyl phosphate D-mannose, human uterine homolog + Glucosaminyl-acylphosphatidylinositol -> 0.1 Dolichol phosphate, human uterine homolog + H+ + Mannosyl-glucosaminyl-acylphosphatidylinositiol (H2) in the endoplasmic reticulum. GlcN-acylPI mannosyltransferase, endoplasmic reticulum, encoded by PIGM and PIGX. MetaNetX MNXR143150.
- Mannosyl-glucosaminyl-acylphosphatidylinositiol (H2) + Phosphatidylethanolamine (homo sapiens) -> Diacylglycerol (homo sapiens) + Phosphoethanolaminyl-mannosyl-glucosylaminyl-acylphosphatidylinositol (H5) in the endoplasmic reticulum. H2 phosphoethanolaminyl transferase, endoplasmic reticulum, encoded by PIGN or PIGN. MetaNetX MNXR100486.
- 0.1 Dolichyl phosphate D-mannose, human uterine homolog + Phosphoethanolaminyl-mannosyl-glucosylaminyl-acylphosphatidylinositol (H5) -> 0.1 Dolichol phosphate, human uterine homolog + H+ + (mannosyl),(phosphoethanolaminyl)-mannosyl-glucosylaminyl-acylphosphatidylinositol (B) in the endoplasmic reticulum. H5 mannosyltransferase, endoplasmic reticulum, encoded by PIGV. MetaNetX MNXR143156.
- 0.1 Dolichyl phosphate D-mannose, human uterine homolog + (mannosyl),(phosphoethanolaminyl)-mannosyl-glucosylaminyl-acylphosphatidylinositol (B) -> 0.1 Dolichol phosphate, human uterine homolog + H+ + (dimannosyl),(phosphoethanolaminyl)-mannosyl-glucosylaminyl-acylphosphatidylinositol (H6) in the endoplasmic reticulum. B mannosyltransferase, endoplasmic reticulum, encoded by PIGB. MetaNetX MNXR142704.
- (dimannosyl),(phosphoethanolaminyl)-mannosyl-glucosylaminyl-acylphosphatidylinositol (H6) + Phosphatidylethanolamine (homo sapiens) -> Diacylglycerol (homo sapiens) + (phosphoethanolaminyl-dimannosyl),(phosphoethanolaminyl)-mannosyl-glucosaminyl-acylphosphatidylinositol (H7) in the endoplasmic reticulum. H6 phosphoethanolaminyl transferase, endoplasmic reticulum, encoded by (PIGO and PIGF) or (PIGO and PIGF) or (PIGF and PIGO) or (PIGO and PIGF). MetaNetX MNXR100518.
- (phosphoethanolaminyl-dimannosyl),(phosphoethanolaminyl)-mannosyl-glucosaminyl-acylphosphatidylinositol (H7) + Phosphatidylethanolamine (homo sapiens) -> Diacylglycerol (homo sapiens) + Glycophosphatidylinositol (GPI) anchor precursor (3-(phosphoethanolaminyl-mannosyl)-glucosaminyl-acylphosphatidylinositol) (H8) in the endoplasmic reticulum. H7 phosphoethanolaminyl transferase, endoplasmic reticulum, encoded by (PIGF and PIGG) or (PIGF and PIGG). MetaNetX MNXR100527.
- Glycophosphatidylinositol (GPI) anchor precursor (3-(phosphoethanolaminyl-mannosyl)-glucosaminyl-acylphosphatidylinositol) (H8) + Glycophosphatidylinositol (GPI)-anchored protein precursor -> Glycophosphatidylinositol (GPI)-anchored protein + Glycophosphatidylinositol (GPI) signal sequence (C-terminal peptide) in the endoplasmic reticulum. H8 transamidase, endoplasmic reticulum, encoded by PIGK and GPAA1 and PIGU and PIGS and PIGT. MetaNetX MNXR100539.
- Glycophosphatidylinositol (GPI)-anchored protein + H2O -> Deacylated-glycophosphatidylinositol (GPI)-anchored protein + H+ + Hexadecanoate (n-C16:0) in the endoplasmic reticulum. Glycophosphatidylinositol (GPI) deacylase, endoplasmic reticulum, encoded by PGAP1. MetaNetX MNXR100419.
- 0.1 Dolichyl phosphate D-mannose, human uterine homolog + (phosphoethanolaminyl-dimannosyl),(phosphoethanolaminyl)-mannosyl-glucosaminyl-acylphosphatidylinositol (H7) -> 0.1 Dolichol phosphate, human uterine homolog + H+ + ({[(mannosyl),(phosphoethanolaminyl)]-dimannosyl},{phosphoethanolaminyl})-mannosyl-glucosaminyl-acylphosphatidylinositol (M4B) in the endoplasmic reticulum. H7 mannosyltransferase, endoplasmic reticulum, encoded by PIGZ. MetaNetX MNXR143160.
- ({[(mannosyl),(phosphoethanolaminyl)]-dimannosyl},{phosphoethanolaminyl})-mannosyl-glucosaminyl-acylphosphatidylinositol (M4B) + Glycophosphatidylinositol (GPI)-anchored protein precursor -> Glycophosphatidylinositol (GPI) signal sequence (C-terminal peptide) + ({[(mannosyl),(phosphoethanolaminyl)]-dimannosyl},{phosphoethanolaminyl})-mannosyl-glucosaminyl-acylphosphatidylinositol-Protein (M4B) in the endoplasmic reticulum. M4B transamidase, endoplasmic reticulum, encoded by PIGK and PIGU and GPAA1 and PIGS and PIGT. MetaNetX MNXR101316.
- (phosphoethanolaminyl-dimannosyl),(phosphoethanolaminyl)-mannosyl-glucosaminyl-acylphosphatidylinositol (H7) + Glycophosphatidylinositol (GPI)-anchored protein precursor -> (phosphoethanolaminyl-dimannosyl),(phosphoethanolaminyl)-mannosyl-glucosaminyl-acylphosphatidylinositol + Glycophosphatidylinositol (GPI) signal sequence (C-terminal peptide) in the endoplasmic reticulum. H7' transamidase, endoplasmic reticulum, encoded by PIGK and GPAA1 and PIGU and PIGS and PIGT. MetaNetX MNXR100534.
- (phosphoethanolaminyl-dimannosyl),(phosphoethanolaminyl)-mannosyl-glucosaminyl-acylphosphatidylinositol + H2O -> Deacylated-(phosphoethanolaminyl-dimannosyl),(phosphoethanolaminyl)-mannosyl-glucosaminyl-acylphosphatidylinositol + H+ + Hexadecanoate (n-C16:0) in the endoplasmic reticulum. Glycophosphatidylinositol (GPI) deacylase, endoplasmic reticulum, encoded by PGAP1. MetaNetX MNXR100417.
- 0.1 Dolichyl phosphate D-mannose, human uterine homolog + (dimannosyl),(phosphoethanolaminyl)-mannosyl-glucosylaminyl-acylphosphatidylinositol (H6) -> 0.1 Dolichol phosphate, human uterine homolog + H+ + (trimannosyl),(phosphoethanolaminyl)-mannosyl-glucosaminyl-acylphosphatidylinositol (M4C) in the endoplasmic reticulum. H6 mannosyltransferase, endoplasmic reticulum, encoded by PIGZ. MetaNetX MNXR143158.
- (trimannosyl),(phosphoethanolaminyl)-mannosyl-glucosaminyl-acylphosphatidylinositol (M4C) + Phosphatidylethanolamine (homo sapiens) -> Diacylglycerol (homo sapiens) + ({[(mannosyl),(phosphoethanolaminyl)]-dimannosyl},{phosphoethanolaminyl})-mannosyl-glucosaminyl-acylphosphatidylinositol (M4B) in the endoplasmic reticulum. M4C phosphoethanolaminyl transferase, endoplasmic reticulum, encoded by (PIGO and PIGF) or (PIGF and PIGO) or (PIGO and PIGF) or (PIGO and PIGF). MetaNetX MNXR101318.
- 0.1 Dolichyl phosphate D-mannose, human uterine homolog + Mannosyl-glucosaminyl-acylphosphatidylinositiol (H2) -> 0.1 Dolichol phosphate, human uterine homolog + H+ + Dimannosyl-glucosaminyl-acylphosphatidylinositol (H3) in the endoplasmic reticulum. H2 mannosyltransferase, endoplasmic reticulum, encoded by PIGV. MetaNetX MNXR143152.
- 0.1 Dolichyl phosphate D-mannose, human uterine homolog + Dimannosyl-glucosaminyl-acylphosphatidylinositol (H3) -> 0.1 Dolichol phosphate, human uterine homolog + H+ + Trimannosyl-glucosaminyl-acylphosphatidylinositol (H4) in the endoplasmic reticulum. H3 mannosyltransferase, endoplasmic reticulum, encoded by PIGB. MetaNetX MNXR143154.
- Trimannosyl-glucosaminyl-acylphosphatidylinositol (H4) + Phosphatidylethanolamine (homo sapiens) -> Diacylglycerol (homo sapiens) + Phosphoethanolaminyl-trimannosyl-glucosaminyl-acylphosphatidylinositol (H6') in the endoplasmic reticulum. H4 phosphoethanolaminyl transferase, endoplasmic reticulum, encoded by (PIGO and PIGF) or (PIGO and PIGF) or (PIGF and PIGO) or (PIGO and PIGF). MetaNetX MNXR100501.
- Phosphoethanolaminyl-trimannosyl-glucosaminyl-acylphosphatidylinositol (H6') + Phosphatidylethanolamine (homo sapiens) -> Diacylglycerol (homo sapiens) + (phosphoethanolaminyl-mannosyl),(phosphoethanolaminyl)-dimannosyl-glucosaminyl-acylphosphatidylinositol (H7') in the endoplasmic reticulum. H6' phosphoethanolaminyl transferase, endoplasmic reticulum, encoded by (PIGF and PIGG) or (PIGF and PIGG). MetaNetX MNXR100523.
- (phosphoethanolaminyl-mannosyl),(phosphoethanolaminyl)-dimannosyl-glucosaminyl-acylphosphatidylinositol (H7') + Phosphatidylethanolamine (homo sapiens) -> Diacylglycerol (homo sapiens) + Glycophosphatidylinositol (GPI) anchor precursor (3-(phosphoethanolaminyl-mannosyl)-glucosaminyl-acylphosphatidylinositol) (H8) in the endoplasmic reticulum. H7' phosphoethanolaminyl transferase, endoplasmic reticulum, encoded by PIGN or PIGN. MetaNetX MNXR100532.
- Phosphoethanolaminyl-trimannosyl-glucosaminyl-acylphosphatidylinositol (H6') + Phosphatidylethanolamine (homo sapiens) -> Diacylglycerol (homo sapiens) + (phosphoethanolaminyl-dimannosyl),(phosphoethanolaminyl)-mannosyl-glucosaminyl-acylphosphatidylinositol (H7) in the endoplasmic reticulum. H6' phosphoethanolaminyl transferase, endoplasmic reticulum, encoded by PIGN or PIGN. MetaNetX MNXR100525.
- Trimannosyl-glucosaminyl-acylphosphatidylinositol (H4) + Phosphatidylethanolamine (homo sapiens) -> Diacylglycerol (homo sapiens) + (dimannosyl),(phosphoethanolaminyl)-mannosyl-glucosylaminyl-acylphosphatidylinositol (H6) in the endoplasmic reticulum. H4 phosphoethanolaminyl transferase, endoplasmic reticulum, encoded by PIGN or PIGN. MetaNetX MNXR100503.
- Dimannosyl-glucosaminyl-acylphosphatidylinositol (H3) + Phosphatidylethanolamine (homo sapiens) -> Diacylglycerol (homo sapiens) + (mannosyl),(phosphoethanolaminyl)-mannosyl-glucosylaminyl-acylphosphatidylinositol (B) in the endoplasmic reticulum. H3 phosphoethanolaminyl transferase, endoplasmic reticulum, encoded by PIGN or PIGN. MetaNetX MNXR100496.
- H2O + Phosphatidylinositol 4,5-bisphosphate (Homo sapiens) <-> 1-Phosphatidyl-1D-myo-inositol 5-phosphate (Homo sapiens) + Phosphate in the nucleus. Phosphatidylinositol-3,4-Bisphosphate 4-Phosphatase, no gene assigned.
- ATP + 1-Phosphatidyl-1D-myo-inositol 5-phosphate (Homo sapiens) -> ADP + H+ + Phosphatidylinositol-3,5-bisphosphate (Homo sapiens) in the nucleus. Phosphatidylinositol 3-Kinase, encoded by PIK3C2A or PIK3C2B or PIK3C2G.
- ATP + Phosphatidylinositol-3,5-bisphosphate (Homo sapiens) -> ADP + H+ + Phosphatidylinositol-3,4,5-trisphosphate (Homo sapiens) in the endoplasmic reticulum. 1-Phosphatidylinositol-4-Phosphate 5-Kinase, encoded by PIP4K2A or PIP4K2B or PIP4K2C.
- H2O + Phosphatidylinositol-3,4,5-trisphosphate (Homo sapiens) <-> Phosphatidylinositol-3,5-bisphosphate (Homo sapiens) + Phosphate in the endoplasmic reticulum. Phosphatidylinositol-3,4,5-Trisphosphate 3-Phosphatase, encoded by TPTE2.
- ATP + Phosphatidylinositol (homo sapiens) -> ADP + H+ + 1-Phosphatidyl-1D-myo-inositol 5-phosphate (Homo sapiens) in the endoplasmic reticulum. 1-Phosphatidylinositol-4-Phosphate 5-Kinase, encoded by PIP4K2A or PIP4K2B or PIP4K2C.
- H2O + 1-Phosphatidyl-1D-myo-inositol 5-phosphate (Homo sapiens) <-> Phosphatidylinositol (homo sapiens) + Phosphate in the endoplasmic reticulum. Phosphatidylinositol-3,4,5-Trisphosphate 3-Phosphatase, encoded by TPTE2.
- H2O + Phosphatidylinositol (homo sapiens) <-> H+ + Myo-Inositol + Phosphatidic acid (homo sapiens) in the endoplasmic reticulum. Phospholipase D, encoded by PLD1.
- 1-Phosphatidyl-1D-Myo-Inositol 5-Phosphate + ATP -> ADP + H+ + Phosphatidylinositol 4,5-bisphosphate (Homo sapiens) in the mitochondria. 1-Phosphatidylinositol 4-Kinase, encoded by PI4KA or PI4KB.
- H2O + Phosphatidylinositol 4,5-bisphosphate (Homo sapiens) <-> 1-Phosphatidyl-1D-Myo-Inositol 5-Phosphate + Phosphate in the mitochondria. Phosphatidylinositol-3,4-Bisphosphate 4-Phosphatase, encoded by OXSM.